Regulated operon: pgi-yugMN
Species: Bacillus subtilis 168
Database: DBTBS 4.1

Genes
Genes Synonyms Direction Genome position Function COG ID
pgi yugL - 3220731..3222083 COG0166G
yugM
- 3220301..3220672

 
yugN
- 3219837..3220241

 

Operon evidence: Northern blotting (2.4 kb transcript)
Reference: Ludwig H, et al. (2001), Genbank Z93936
Comments: The readthrough terminator downstream of pgi leads to a 1.5 kb transcript. Genbank Z93936 lists two other potential terminators, one inside yugM and one downstream of yugM. Both lack a T-stretch.

Promoters

No Data

Terminator

Terminator sequence Absolute position Position from stop codon Free energy [kcal/mol] Downstream of
TAAGAGGAGGGGAAAGCATCGGCCCCTCCTTTTTTTGTATGCCT
     >>>>>>>          <<<<<<<
3219771..3219794
43..66
-15.0
yugN
AGAAAGCTGACTGGCATTTGCCGGTCGGCTTTTTATAAAATCAG
     >>>>>>>>>>    <<<<<<<<<<
3220698..3220721
10..33
-23.0
pgi
